3-methyl-s-triazolo(3,4-a)phthalazine
Rattus norvegicus, Comparative Toxicogenomics Database, MeSH C008508

Effects on cell and tissue processes:
- [Methylcholanthrene results in increased xenobiotic metabolic process] which results in decreased abundance of 3-methyl-s-triazolo(3,4-a)phthalazine, in Urine (PMID 6135573)
- [Phenobarbital results in increased xenobiotic metabolic process] which results in decreased abundance of 3-methyl-s-triazolo(3,4-a)phthalazine, in Urine (PMID 6135573)
- [Piperonyl Butoxide results in decreased xenobiotic metabolic process] which results in increased abundance of 3-methyl-s-triazolo(3,4-a)phthalazine, in Urine (PMID 6135573)
